Candidate Homo sapiens genes, from OCR of the figure and alias matching: LCK, ZAP70, CD37, CD86, CD80, CD28

Caption: The Normal CD8+ T Cell Response. Infected cells will process and present a portion of the viral or bacterial protein on major histocompatibility complex (MHC) Class 1 molecules. The T cell receptor (TCR) on CD8+ T cells will recognize this antigen bound to MHC. The CD8 co-receptor helps with recognition of MHC Class I. Upon TCR/CD8 co-receptor binding, the intracellular CD8 and CD3ζ domain work together to produce activation signal 1. Additionally, a costimulatory signal involving B7 and CD28 is required in order to promote T cell activation, cytokine production, and prevention of anergy and apoptosis. Upon cytotoxic T cell activation, the T cell releases perforin and granzyme, which act upon the infected cell to initiate the extrinsic apoptosis pathway.
Paper: Emerging Immunotherapies against Novel Molecular Targets in Breast Cancer. Vignesh Sivaganesh, et al. Int J Mol Sci. 2021 Mar;22(5):2433. PMC7957700, F1
Pathway figure: Normal CD8+ T Cell Response
